Organism: Pseudomonas aeruginosa PAO1
Location: Cytoplasmic
Specific function: hydrolase activity, acting on glycosyl bonds

Protein: probable protease (PA4171)